Organism: Homo sapiens
EC: 1.1.1.141, 1.1.1.-, 1.1.1.232
Location: Cytoplasm
General function: Involved in oxidoreductase activity
Specific function: Prostaglandin inactivation. Contributes to the regulation of events that are under the control of prostaglandin levels. Catalyzes the NAD-dependent dehydrogenation of lipoxin A4 to form 15-oxo-lipoxin A4. Inhibits in vivo proliferation of colon cancer cells.
Domains: adh_short (PF00106)

Reactions
(5Z,13E,15S)-11-alpha,15-dihydroxy-9-oxoprost-5,13-dienoate + NAD = (5Z,13E)-11-alpha-hydroxy-9,15-dioxoprost-5,13-dienoate + NADH (experimental data)

Pathways
Transcriptional misregulation in cancer (map05202)

Associated metabolites
NAD; NADH; Prostaglandin F2a; Prostaglandin E2; 15-Keto-prostaglandin F2a

Gene Ontology
Biological process: oxidation-reduction process; female pregnancy; ovulation; prostaglandin metabolic process; transforming growth factor beta receptor signaling pathway; negative regulation of cell cycle; lipoxygenase pathway; parturition; ductus arteriosus closure; thrombin receptor signaling pathway
Cellular component: nucleus; cytoplasm; cytosol
Function: catalytic activity; binding; oxidoreductase activity
Molecular function: prostaglandin E receptor activity; 15-hydroxyprostaglandin dehydrogenase (NAD+) activity; nucleotide binding; protein homodimerization activity; oxidoreductase activity; NAD+ binding
Process: oxidation reduction; metabolic process

References
PMID 14702039, PMID 15489334, PMID 2337593, PMID 1697582, PMID 2025296, PMID 10837478, PMID 12788907, PMID 15574495, PMID 16828555, PMID 8482380, PMID 18500342, PMID 18805827

Protein: 15-hydroxyprostaglandin dehydrogenase [NAD(+)] (gene HPGD, UniProt P15428, HMDBP00078, locus 4q34-q35); also called 15-PGDH, Prostaglandin dehydrogenase 1